# Ganaplacide (USAN/INN)
KEGG drug D13144

[Properties]
Formula: C22H23F2N5O
Exact mass: 411.1871
Mol weight: 411.45

[Efficacy]
Antimalarial

[Classification]
Antimicrobials > Antiparasitics > Antmalarials > Other antimalarials

[Comment]
Chemical structure group: DG03357

[Cross-references]
CAS: 1261113-96-5
PubChem: 518038666
